Mir378d (MGI:MGI:5531032)
Organism: Mus musculus
Type: Gene Ontology causal activity model

Annotated activities:
- Mir378d acts causally upstream of or within ossification [PMID 25751060]